Cycloprothrin
KEGG compound C18409

## Properties
Formula: C26H21Cl2NO4
Exact mass: 481.0848
Mol weight: 482.3552

## Classification
Pesticides > Pesticides > Insecticides > Pyrethroid insecticides

## Cross-references
CAS: 63935-38-6
PubChem: 124489083
ChEBI: 39283
